Organism: Homo sapiens
Category: Metabolite Pathway / Drug Action

## Description
Methacholine is a parasympathomimetic bronchoconstrictor used to diagnose bronchial hyperreactivity in subjects who do not have clinically apparent asthma. It can be found under the brand name Provocholine. Asthma is a complex condition associated with phenomena such as airway hyperresponsiveness (AHR), in which the smooth muscle in the airways (ASM) excessively contracts in response to stimuli, reducing pulmonary function and causing symptoms such as difficulty breathing. Although the underlying pathology of AHR is complex, ASM contraction can be stimulated by cholinergic agonists that activate M3 muscarinic receptors that stimulate ASM contraction. Methacholine is a non-specific cholinergic agonist (parasympathomimetic) that acts through muscarinic receptors in the lungs to induce bronchoconstriction. In patients with AHR, a lower dose of methacholine is required to induce bronchoconstriction, which forms the basis for the methacholine challenge test to diagnose AHR. Activation of M3 receptors results in ASM contraction and resulting bronchoconstriction through downstream calcium-dependent signalling pathways, while M2 activation inhibits neuronal acetylcholine release. Possible side effects of using methacholine may include headache, sore throat, nausea, and dizziness.

## Proteins
Inositol 1,4,5-trisphosphate receptor type 1 (ITPR1, Q14643); Protein kinase C alpha type (PRKCA, P17252); Voltage-dependent P/Q-type calcium channel subunit alpha-1A (CACNA1A, O00555); Voltage-dependent L-type calcium channel subunit beta-1 (CACNB1, Q02641); Voltage-dependent calcium channel subunit alpha-2/delta-2 (CACNA2D2, Q9NY47); Myosin light chain kinase, smooth muscle (MYLK, Q15746); Muscarinic acetylcholine receptor M3 (CHRM3, P20309); Myosin light chain 3 (MYL3, P08590); Calmodulin-1 (CALM1, P0DP23); Serine/threonine-protein phosphatase PP1-beta catalytic subunit (PPP1CB, P62140); Phospholipase; Calmodulin; Kinase

## Genes in the diagram
GNAQ, PLCB1

## Compounds and other labels in the diagram
Activation; Calcium; diacylglycerol; Inositol 1,4,5-trisphosphate; Magnesium; Manganese; Methacholine; Phosphatidylinositol 4,5-bisphosphate; Protein

## References
PMID 29126136, PMID 17565027, PMID 31183836, PMID 6385987, PMID 7925473, PMID 12508121, PMID 3417683, PMID 3357795, PMID 2789520, PMID 11118617, PMID 10760467, PMID 9628581, PMID 10198165, PMID 8575746, PMID 9160829, PMID 7945203

Pathway: Methacholine M3 Bronchoconstriction Action Pathway (SMP0126365, PW127960)